DZIP3 (DAZ interacting zinc finger protein 3)
Homo sapiens, UbiBrowser, known E3 ligase substrates

E3 family: RING

Substrates (2):
- ATXN1 (ataxin 1): HOTAIR associates with E3 ubiquitin ligases bearing RNA-binding domains, Dzip3 and Mex3b, as well as with their respective ubiquitination substrates, Ataxin-1 and Snurportin-1; PMID 24326307
- H2AC4 (H2A clustered histone 4): PMID 18206970; PMID 18206970
